Pathway: L-methionine biosynthesis via salvage pathway
Organism: Buchnera aphidicola subsp. Acyrthosiphon pisum (strain APS) (Acyrthosiphon pisum symbiotic bacterium)

Class: Amino-acid biosynthesis

Sub-pathway: S-methyl-5-thio-alpha-D-ribose 1-phosphate from S-methyl-5'-thioadenosine (hydrolase route)
Step 1 of 2: 5'-methylthioadenosine/S-adenosylhomocysteine nucleosidase, gene mtnN (BU210), UniProt P57306, EC 3.2.2.9
  S-adenosyl-L-homocysteine + H2O = S-(5-deoxy-D-ribos-5-yl)-L-homocysteine + adenine [RHEA:17805]
  S-methyl-5'-thioadenosine + H2O = 5-(methylsulfanyl)-D-ribose + adenine [RHEA:13617]
  5'-deoxyadenosine + H2O => 5-deoxy-D-ribose + adenine [RHEA:29859]
  Function: Catalyzes the irreversible cleavage of the glycosidic bond in both 5'-methylthioadenosine (MTA) and S-adenosylhomocysteine (SAH/AdoHcy) to adenine and the corresponding thioribose, 5'-methylthioribose and S-ribosylhomocysteine, respectively. Also cleaves 5'-deoxyadenosine, a toxic by-product of radical S-adenosylmethionine (SAM) enzymes, into 5-deoxyribose and adenine. Thus, is required for in vivo function of the radical SAM enzymes biotin synthase and lipoic acid synthase, that are inhibited by 5'-deoxyadenosine accumulation.
  Evidence for the pathway: by sequence model
